Pathway figure: Synthetic pathway of NO in ECs, inducers, inhibitors, the roles played and the effects of different components of the ECM
Paper: The role of extracellular matrix in tumour angiogenesis: the throne has NOx servants. Amir M. Alsharabasy, et al. Biochem Soc Trans. 2020 Dec 18;48(6):2539-2555. PMC7752075, F2
Automatic matches of the figure's words to Homo sapiens gene names (unchecked): CD36, CD47, SRC

Caption: The exogenous κ-elastin enhances the mRNA expression of eNOS in the ECs [], and tropoelastin improves the protein expression for NO production, which is inhibited by L-NAME []. The TSP-1-mediated inhibition of NO synthesis and downstream effects is through two main mechanisms: (1) The high concentrations of TSP-1 and its peptide mimetics, ABT-510, via interaction with CD-36, inhibit the translocation of myristate to the cytoplasm, thus inhibit the membrane translocation of the Src responsible the activation of eNOS and generation of NO [,]. (2) At low concentration, and via its binding to CD47, TSP-1 inhibits the NO-mediated activation of sGC, cGMP generation from Guanosine triphosphate (GTP), and activation of cGMP-dependent protein kinase (cGK-1) responsible for the enhanced cell proliferation, angiogenesis and metastasis [,]. The exogenous NO at a concentration of 1 µM only can decrease the protein expression of TSP-1 in the ECs, while activates sGC []. The scheme was created in Biorender.com.
